I3NeuAc-Glc-Cer
KEGG glycan G07516
Also called: (Glc)1 (Neu5Ac)1 (Cer)1

Properties
  Mass: 453.4 (Cer)
  Composition: (Glc)1 (Neu5Ac)1 (Cer)1

Cross-references
  CCSD
  GlyTouCan: G01854WM
  JCGGDB: JCGG-STR024642
